# DTL
Type: protein
Organism: Homo sapiens
Identifier: Q9NZJ0
Protein name: Denticleless protein homolog

Curated causal relations that act on it:
- FBXO11 (F-box only protein 11) down-regulates DTL by binding.
  Evidence (PMID 23478441; Homo sapiens): We determined that the f-box protein fbxo11 interacts with cdt2,a dcaf protein that controls cell-cycle progression, and recruits cdt2 to the scf(fbxo11)complex to promote its proteasomal degradation.